A drug group

Class:
  Cardiovascular agent
  DG01466  Adrenergic receptor antagonist
  DG01464  beta-Adrenergic receptor antagonist (Beta blocker)
  DG01461  beta1-Adrenergic receptor antagonist
  DG03231  Antihypertensive
  Ophthalmic agent
  DG03201  Intraocular pressure lowering agent

The drug group described above: Betaxolol
KEGG drug group DG00315

Members:
  D07526  Betaxolol (INN)
  D00598  Betaxolol hydrochloride (JP18/USP)  <JP/US>

Comment:
  ATC code: C07AB05 S01ED02
